Data on one enzyme class from the literature (BRENDA) (part 3 of 9)
Natural substrates and products in Arabidopsis thaliana: (S)-3-hydroxy-3-methylglutaryl-CoA + 2 NADPH + 2 H+ <=> (R)-mevalonate + CoA + 2 NADP+ (enzyme is essential for sterol biosynthesis) [Suzuki 2004]; phytosterol biosynthetic pathway, overview [Suzuki 2004]; hydroxymethylglutaryl-CoA + NADPH + H+ -> mevalonate + NADP+ + CoA (key enzyme of the mevalonic acid pathway catalysing the first committed step with NADPH as cofactor, overview) [Munoz-Bertomeu 2007]; 3-hydroxy-3-methylglutaryl-CoA + NADPH -> mevalonate + CoA + NADP+ (up- and down-regulation of HMGR activity in response to changes in the flux of the mevalonate pathway occur via post-translational control) [Nieto 2009]; (R)-mevalonate + CoA + 2 NADP+ <=> (S)-3-hydroxy-3-methylglutaryl-CoA + 2 NADPH + 2 H+ [Campos 2014]; (S)-3-hydroxy-3-methylglutaryl-CoA + 2 NADPH + 2 H+ <=> (R)-mevalonate + CoA + 2 NADP+ [Campos 2014]; (S)-3-hydroxy-3-methylglutaryl-CoA + 2 NADPH + 2 H+ -> (R)-mevalonate + CoA + 2 NADP+ [Robertlee 2018]
Substrates and products in Arabidopsis thaliana: (S)-3-hydroxy-3-methylglutaryl-CoA + 2 NADPH + 2 H+ <=> (R)-mevalonate + CoA + 2 NADP+ [Suzuki 2004]; hydroxymethylglutaryl-CoA + NADPH + H+ -> mevalonate + NADP+ + CoA [Munoz-Bertomeu 2007]; assay method development: the eukaryotic enzyme HMGR catalyzes the stereospecific NADPH-dependent reductive deacylation of (3S)-HMG-CoA to (3R)-mevalonic acid. The HMGR assay reaction product is subsequently converted to mevalonolactone by heating in acid medium. The heat treatment also hydrolyses (S)-3-hydroxy-3-methylglutaryl-CoA to free hydroxy-3-methylglutaric acid and CoASH, analysis by TLC [Campos 2014]
Cofactors in Arabidopsis thaliana: NADPH [Munoz-Bertomeu 2007, Campos 2014]; NADP+ [Campos 2014]
Metals and ions in Arabidopsis thaliana: Ca2+ (activates) [Campos 2014]; Mg2+ (1 mM used in assay conditions) [Robertlee 2018]
Activators (+) in Arabidopsis thaliana: squalestatin (leads to a significant concentration-dependent activation of HMGR of ca. 3fold the activity in untreated plants. Maximal HMGR activation at 0.06 mM squalestatin. No relevant changes in the level of expression of the HMG genes or in the amount of HMGR protein) [Nieto 2009]; terbinafine (leads to a significant concentration-dependent activation of HMGR of ca. 3fold the activity in untreated plants. Maximal HMGR activation at 0.75 mM terbinafine. No relevant changes in the level of expression of the HMG genes or in the amount of HMGR protein) [Nieto 2009]; DTT [Campos 2014]
Inhibitors (-) in Arabidopsis thaliana: lovastatin [Suzuki 2004, Robertlee 2018]; squalestatin (mutant plants, not wild-type plants, become sterile) [Suzuki 2004]; whether plants are grown with mevalonate from the beginning or only during the last 9 days, HMGR activity is drastically reduced to 25% of the activity in plants grown in the absence of mevalonate. Plants grown without mevalonate during the last 9 days show a severe, though less pronounced, reduction in HMGR activity, which decreases to 60% of the activity in control plants. Significant reduction of HMGR activity does not correlate with changes in both the expression of HMG1 and HMG2 genes and the amount of HMGR protein [Nieto 2009]; myriocin (concomitant reduction of both HMGR activity and the sterol content by depletion of the sphingolipid pathway. At 0.01 mM myriocin decrease to ca. 55% of the HMGR activity in control plants. Myriocin-induced down-regulation of HMGR activity is exerted at the post-translational level, like the regulatory response of HMGR to enhancement or depletion of the flux through the sterol pathway) [Nieto 2009]
Specific activity in Arabidopsis thaliana: 0.01333 µmol/min/mg (mutant enzyme S577A from transgenic line 2, at 30°C, pH not specified in the publication) [Robertlee 2018]; 0.01644 µmol/min/mg (mutant enzyme S577A from transgenic line 1, at 30°C, pH not specified in the publication) [Robertlee 2018]; 0.01949 µmol/min/mg (wild type enzyme from transgenic line 1, at 30°C, pH not specified in the publication) [Robertlee 2018]; 0.03568 µmol/min/mg (wild type enzyme from transgenic line 2, at 30°C, not pH not specified in the publication) [Robertlee 2018]
Function in Arabidopsis thaliana: evolution (not only the sequence of the catalytic domain of enzyme HMGR but also its quaternary structure is conserved in high eukaryotes. HMGR is encoded by a multigene family) [Campos 2014]; metabolism (HMG-CoA reductase (HMGR) catalyzes the first committed step of the mevalonate pathway for isoprenoid biosynthesis, consisting in the NADPH-mediated reductive deacylation of HMG-CoA to mevalonic acid. The enzyme exerts a key regulatory role on the flux of the mevalonate pathway in all eukaryotes) [Campos 2014]; physiological function (in plants, the enzyme is critical not only for normal growth and development but also for the adaptation to diverse challenging conditions. Plant HMGR is controlled at transcriptional and posttranslational levels in response to many developmental and environmental signals such as phytohormones, calcium, calmodulin, light, wounding, elicitor treatment, and pathogen attack. Protein degradation, inhibition, or activation by calcium, and phosphorylation at a conserved site of the catalytic domain are mechanisms by which plant HMGR is posttranslationally modulated. Protein phosphatase 2A (PP2A) is both a transcriptional and a posttranslational regulator of HMGR in Arabidopsis thaliana) [Campos 2014]
Localisation in Arabidopsis thaliana: endoplasmic reticulum (localized predominantly within spherical vesicular structures that range from 0.0002-0.0006 mm in diameter, located in the cytoplasm and within the central vacuole in differentiated cotyledon cells. The N-terminal region, including the transmembrane domain of HMGR, is found to be necessary and sufficient for directing HMGR to the endoplasmic reticulum and the spherical structures) [Leivar 2005]; membrane [Munoz-Bertomeu 2007]; endoplasmic reticulum membrane (the enzyme spans the endoplasmic reticulum membrane twice. Both the N-terminal region and the highly conserved catalytic domain are in the cytosol, whereas only a short stretch of the protein is in the endoplasmic reticulum lumen. Insertion in the endoplasmic reticulum membrane is mediated by the signal recognition particle (SRP) that recognizes the two hydrophobic sequences which will become membrane spanning segments) [Campos 2014]; microsome (the HMGR activity is detected in the final microsomal pellet after ultracentrifugation) [Campos 2014]
Source tissue in Arabidopsis thaliana: cotyledon [Leivar 2005]; leaf [Munoz-Bertomeu 2007]; leaf (rosette leaves and fully expanded leaves) [Campos 2014]; seed [Campos 2014]; seedling (green seedling, aerial part and root) [Campos 2014]
Post-translational modification in Arabidopsis thaliana: protein degradation, inhibition, or activation by calcium, and phosphorylation at a conserved site of the catalytic domain are mechanisms by which plant enzyme HMGR is posttranslationally modulated [Campos 2014]; phosphoprotein (phosphorylation at a conserved site of the catalytic domain of enzyme HMGR) [Campos 2014]; phosphoprotein (isoform HMGR1S is inactivated through phosphorylation at Ser577 by the AKIN10-GRIK1 kinase cascade system in vitro) [Robertlee 2018]
Variants in Arabidopsis thaliana: construction of insertion mutants of the 2 isozymes leads to loss of enzyme function, the hmg1 mutant plants show an altered phenotype with dwarfing, early senescence, male sterility, and both mutants of hmg1 and hmg2 show reduced sterol levels, the mutants are more sensitive to the inhibitor lovastatin and squalestatin, overview [Suzuki 2004]; transgenic expression of the N-terminal truncated 3-hydroxy-3-methylglutaryl CoA reductase from Arabidopsis thaliana in Lavandula latifolia plants enhances production of essential oils and sterols in the different lines of transgenic plants, expression of HMGR1S also increases the amount of the end-product sterols beta-sitosterol and stigmasterol by 1.8fold and 1.9fold, respectively, but does not affect the accumulation of carotenoids or chlorophylls, overview [Munoz-Bertomeu 2007]; S577A (the mutant shows reduced activity compared to the wild type enzyme) [Robertlee 2018]
Subunits in Arabidopsis thaliana: x * 63000-70000 [Campos 2014]
Molecular weight in Arabidopsis thaliana: 63000 Da (immunoblot analysis, isoform HMGR1S) [Nieto 2009]
pH optimum in Arabidopsis thaliana: 7.2 (assay at) [Campos 2014]
Temperature optimum in Arabidopsis thaliana: 37 °C (assay at) [Campos 2014]
Oxidation stability in Arabidopsis thaliana: the catalytic activity of plant HMGR depends on free thiol groups and a reducing agent is used to protect their reduced state. DTT is better than 2-mercaptoethanol or glutathione for this purpose [Campos 2014]
Purification in Arabidopsis thaliana: native enzyme by ultracentrifugation [Campos 2014]; anti-FLAG-tag magnetic bead chromatography [Robertlee 2018]
Natural substrates and products in Haloferax volcanii: 3-hydroxy-3-methylglutaryl-CoA + NADPH <=> (R)-mevalonate + CoA + NADP+ [Bischoff 1996]; (S)-3-hydroxy-3-methylglutaryl-CoA + 2 NADPH + 2 H+ -> (R)-mevalonate + 2 NADP+ + CoA (HMGR is a key enzyme in the mevalonate pathway of isoprenoid biosynthesis, the sole route in haloarchaea for lipid and carotenoid production) [Bidle 2006]; HMG-CoA reductase is regulated by salinity at the level of transcription [Bidle 2006]; the expression of HMGR is regulated in response to non-optimal salinity in the halophilic archaeon [Bidle 2006]
Substrates and products in Haloferax volcanii: (R,S)-mevaldehyde + acetate -> ? [Bischoff 1996]; (R,S)-mevaldehyde + NADPH -> ? [Bischoff 1996]; (S)-3-hydroxy-3-methylglutaryl-CoA + 2 NADPH + 2 H+ -> (R)-mevalonate + 2 NADP+ + CoA [Bischoff 1996, Bidle 2006]; (R)-mevaldehyde + NADPH + H+ -> (R)-mevalonate + NADP+ (second step of the reaction) [Bischoff 1997]; (S)-3-hydroxy-3-methylglutaryl-CoA + 2 NADPH + 2 H+ -> (R)-mevalonate + CoA + 2 NADP+ (overall reaction) [Bischoff 1997]
Cofactors in Haloferax volcanii: NADPH [Bischoff 1996, Bidle 2006]
Inhibitors (-) in Haloferax volcanii: (R)-3-hydroxy-3-methylglutaryl-CoA (competitive inhibitor) [Bischoff 1996]; lovastatin [Bischoff 1996]
KM in Haloferax volcanii: 0.03 mM for CoA [Bischoff 1996]; 0.032 mM for NADPH (reduction of R,S-mevaldehyde) [Bischoff 1996]; 0.035 mM for NADP+ [Bischoff 1996]; 0.06 mM for (S)-3-hydroxy-3-methylglutaryl-CoA [Bischoff 1996]; 0.066 mM for NADPH [Bischoff 1996]; 0.47 mM for (R,S)-mevaldehyde (oxidative acylation of (R,S)-mevaldehyde) [Bischoff 1996]; 0.55 mM for (R,S)-mevaldehyde (reduction of (R,S)-mevaldehyde) [Bischoff 1996]; 0.031 mM for (R)-mevaldehyde (pH 7.3, 37°C, second step of the reaction, mutant enzyme 404N with Asp is added at position 404) [Bischoff 1997]; 0.032 mM for (R)-mevaldehyde (pH 7.3, 37°C, second step of the reaction, wild-type enzyme) [Bischoff 1997]; 0.06 mM for (S)-3-hydroxy-3-methylglutaryl-CoA (pH 7.3, 37°C, first step of the reaction, wild-type enzyme) [Bischoff 1997]; 0.066 mM for NADPH (pH 7.3, 37°C, cosubstrate: (S)-3-hydroxy-3-methylglutaryl-CoA, first step of the reaction, wild-type enzyme) [Bischoff 1997]; 0.068 mM for NADPH (pH 7.3, 37°C, cosubstrate: (S)-3-hydroxy-3-methylglutaryl-CoA, first step of the reaction, mutant enzyme 404D with Asp is added at position 404) [Bischoff 1997]; 0.068 mM for NADPH (pH 7.3, 37°C, cosubstrate: (S)-3-hydroxy-3-methylglutaryl-CoA, first step of the reaction, mutant enzyme 404D/H398Q with Asp is added at position 404) [Bischoff 1997]; 0.072 mM for NADPH (pH 7.3, 37°C, cosubstrate: (S)-3-hydroxy-3-methylglutaryl-CoA, first step of the reaction, mutant enzyme 404N with Asp is added at position 404) [Bischoff 1997]; 0.077 mM for (S)-3-hydroxy-3-methylglutaryl-CoA (pH 7.3, 37°C, first step of the reaction, mutant enzyme 404N with Asp is added at position 404) [Bischoff 1997]; 0.083 mM for (S)-3-hydroxy-3-methylglutaryl-CoA (pH 7.3, 37°C, first step of the reaction, mutant enzyme 404D with Asp is added at position 404) [Bischoff 1997]; 0.083 mM for (S)-3-hydroxy-3-methylglutaryl-CoA (pH 7.3, 37°C, first step of the reaction, mutant enzyme 404D/H398Q with Asp is added at position 404) [Bischoff 1997]; 0.084 mM for (R)-mevaldehyde (pH 7.3, 37°C, second step of the reaction, mutant enzyme 404D/H398Q with Asp is added at position 404) [Bischoff 1997]; 0.1 mM for (R)-mevaldehyde (pH 7.3, 37°C, second step of the reaction, mutant enzyme H398Q) [Bischoff 1997]; 0.177 mM for NADPH (pH 7.3, 37°C, cosubstrate: (S)-3-hydroxy-3-methylglutaryl-CoA, first step of the reaction, mutant enzyme H398Q) [Bischoff 1997]; 0.2 mM for (S)-3-hydroxy-3-methylglutaryl-CoA (pH 7.3, 37°C, first step of the reaction, mutant enzyme H398Q) [Bischoff 1997]
KM in Haloferax volcanii: 0.55 mM for NADPH (pH 7.3, 37°C, cosubstrate: mevaldehyde, second step of the reaction, wild-type enzyme) [Bischoff 1997]; 2.1 mM for NADPH (pH 7.3, 37°C, cosubstrate: mevaldehyde, second step of the reaction, mutant enzyme 404D/H398Q with Asp is added at position 404) [Bischoff 1997]; 3 mM for NADPH (pH 7.3, 37°C, cosubstrate: mevaldehyde, second step of the reaction, mutant enzyme H398Q) [Bischoff 1997]; 4.2 mM for NADPH (pH 7.3, 37°C, cosubstrate: mevaldehyde, second step of the reaction, mutant enzyme 404N with Asp is added at position 404) [Bischoff 1997]
Specific activity in Haloferax volcanii: 24000 µmol/min/mg [Bischoff 1996]; 0.69 µmol/min/mg (native enzyme in cell extract soluble fraction) [Bidle 2006]
Localisation in Haloferax volcanii: soluble [Bidle 2006]
Source tissue in Haloferax volcanii: growth at high and low salinity, quantitative expression analysis, overview, the expression of HMGR is regulated in response to non-optimal salinity in the halophilic archaeon [Bidle 2006]
Variants in Haloferax volcanii: H398Q (low activity for catalysis of reductive deacylation of (S)-3-hydroxy-3-methylglutaryl-CoA or oxidative acylation of mevaldehyde, but readily catalyzed mevaldehyde reduction) [Bischoff 1997]; mutant forms of the 403 residue Haloferax volcanii enzyme are constructed to model phosphorylation and infer whether attenuated activity involves interaction with His398. Chimeric Haloferax volcanii-hamster enzymes constructed in an effort to create an active, phosphorylatable chimeric enzyme are inactive or not phosphorylated. Asp is added at position 404 to mimic the introduction of negative charge that would accompany phosphorylation. Enzyme 404D/H398Q was inactive for reductive deacylation of (S)-3-hydroxy-3-methylglutaryl-CoA or oxidative acylation of mevaldehyde, but catalyzed reaction mevaldehyde reduction at 35% the wild-type rate. These observations are consistent with the model that attenuation of catalytic activity results from an ionic interaction between the imidazolium cation of His 398 and the carboxylate anion of Asp404 [Bischoff 1997]
Subunits in Haloferax volcanii: x * 46000, SDS-PAGE [Bidle 2006]
Molecular weight in Haloferax volcanii: 46000 Da (x * 46000, SDS-PAGE) [Bidle 2006]
pH optimum in Haloferax volcanii: 6 (reduction of (R,S)-mevaldehyde) [Bischoff 1996]; 7.3 [Bischoff 1996]; 8 (oxidative acylation of (R,S)-mevaldehyde) [Bischoff 1996]; 7.3 (assay at) [Bischoff 1997]
Temperature optimum in Haloferax volcanii: 22 °C (assay at room temperature) [Bidle 2006]; 37 °C (assay at) [Bischoff 1997]
Cloning in Haloferax volcanii: expression in Escherichia coli [Bischoff 1996]; gene hmgR, expression analysis under different salinity growth conditions, hmgR transcript increases in abundance with increasing salinity by a factor of 2.2fold [Bidle 2006]
Natural substrates and products in Saccharolobus solfataricus: 3-hydroxy-3-methylglutaryl-CoA + NADPH -> (R)-mevalonate + CoA + NADP+ [Bochar 1997]; 3-hydroxy-3-methylglutaryl-CoA + NADPH <=> (R)-mevalonate + CoA + NADP+ [Kim 1999, Kim 2000]
Substrates and products in Saccharolobus solfataricus: 3-hydroxy-3-methylglutaryl-CoA + NADPH -> (R)-mevalonate + CoA + NADP+ (substrate is (S)-isomer of HMG-CoA) [Bochar 1997]; no substrate: NADH [Bochar 1997]; 3-hydroxy-3-methylglutaryl-CoA + NADPH -> (R)-mevalonate + CoA + NADP+ [Kim 1999]; (R)-mevalonate + CoA + 2 NADP+ <=> (S)-3-hydroxy-3-methylglutaryl-CoA + 2 NADPH + 2 H+ [Kim 2000]; (R)-mevalonate + CoA + NADP+ <=> (S)-3-hydroxy-3-methylglutaryl-CoA + NADPH + H+ [Kim 2000]; 3-hydroxy-3-methylglutaryl-CoA + NADPH <=> (R)-mevalonate + CoA + NADP+ (first step reaction) [Kim 2000]; mevaldehyde + NADPH + H+ -> (R)-mevalonate + NADP+ [Kim 2000]
Cofactors in Saccharolobus solfataricus: NADPH [Bochar 1997, Kim 1999, Kim 2000]; NADP+ [Kim 2000]
Inhibitors (-) in Saccharolobus solfataricus: lovastatin (competitive inhibitor for HMG-CoA binding site) [Bochar 1997]; Mevinolin (competitive with 3-hydroxy-3-methylglutaryl-CoA) [Kim 1999]
Ki in Saccharolobus solfataricus: 0.000005 mM for Mevinolin (pH 5.5, 50°C) [Kim 1999]
KM in Saccharolobus solfataricus: 0.017 mM for 3-hydroxy-3-methylglutaryl-CoA [Bochar 1997]; 0.017 mM for 3-hydroxy-3-methylglutaryl-CoA (pH 5.5, 50°C) [Bochar 1997]; 0.023 mM for NADPH [Bochar 1997]; 0.023 mM for NADPH (pH 5.5, 50°C) [Bochar 1997]; 0.00011 mM for CoASH (pH 9.0, 50°C, wild-type) [Kim 2000]; 0.00015 mM for CoASH (pH 9.0, 50°C, mutant L403R/G404R/A406S) [Kim 2000]; 0.0009 mM for NADP+ (pH 9.0, 50°C, wild-type) [Kim 2000]; 0.0013 mM for NADP+ (pH 9.0, 50°C, mutant L403R/G404R/A406S) [Kim 2000]; 0.0015 mM for (R)-mevalonate (pH 9.0, 50°C, wild-type) [Kim 2000]; 0.0015 mM for (R)-mevalonate (wild type enzyme, at pH 9.0 and 50°C) [Kim 2000]; 0.0017 mM for (R)-mevalonate (pH 9.0, 50°C, mutnant L403R/G404R/A406S) [Kim 2000]; 0.0017 mM for (R)-mevalonate (mutant enzyme L403R/G404R/A406S, at pH 9.0 and 50°C) [Kim 2000]; 0.0043 mM for mevaldehyde (pH 5.0, 50°C, wild-type) [Kim 2000]; 0.0063 mM for mevaldehyde (pH 5.0, 50°C, mutant L403R/G404R/A406S) [Kim 2000]; 0.045 mM for 3-hydroxy-3-methylglutaryl-CoA (wild type) [Kim 2000]; 0.045 mM for HMG-CoA (pH 5.5, 50°C, wild-type) [Kim 2000]; 0.055 mM for NADPH (wild type) [Kim 2000]; 0.055 mM for NADPH (pH 5.5, 50°C, wild-type) [Kim 2000]; 0.076 mM for 3-hydroxy-3-methylglutaryl-CoA (mutant) [Kim 2000]; 0.076 mM for HMG-CoA (pH 5.5, 50°C, mutant L403R/G404R/A406S) [Kim 2000]; 0.083 mM for NADPH (mutant) [Kim 2000]; 0.083 mM for NADPH (pH 5.5, 50°C, mutant L403R/G404R/A406S) [Kim 2000]
Specific activity in Saccharolobus solfataricus: 17.5 µmol/min/mg (50°C, pH 5.5, recombinant enzyme) [Bochar 1997]; 17500 µmol/min/mg [Bochar 1997]; 4.9 µmol/min/mg (pH 5.5, 50°C) [Kim 1999]; 3.9 µmol/min/mg (50°C, mutant L403R/G404R/A406S) [Kim 2000]; 4.9 µmol/min/mg (50°C, wild-type) [Kim 2000]
Variants in Saccharolobus solfataricus: synthesis (due to use of rare codon, expression of enzyme in Escherichia coli is poor. Coexpression of the S. solfataricus hmgA gene with the argU gene that encodes tRNAAGA,AGG resulted in an over 10-fold increase in enzyme yield) [Kim 1999]; L403R/G404R/A406S (regulation of activity by phosphorylation) [Kim 2000]; L403R/G404R/A406S (engineering of an appropriately located phosphoacceptor serine and cAMP-dependent protein kinase recognition motif to create a phosphorylation site. Km values, Vmax, optimal pH and temperature of mutant are identical to wild-type. Exposure of mutant to ATP and cAMP-dependent protein kinase is accompanied by incorporation of phosphate and by a parallel decrease in catalytic activity. Subsequent treatment with a protein phosphatase releases enzyme-bound 32Pi and restores activity to pretreatment levels) [Kim 2000]
pH optimum in Saccharolobus solfataricus: 5.5 [Bochar 1997, Kim 1999]; 9.5 (oxidative acylation of (R,S)-mevaldehyde or mevalonate) [Kim 1999]
Temperature optimum in Saccharolobus solfataricus: 85 °C [Bochar 1997]
Thermal stability in Saccharolobus solfataricus: 90 °C (stable) [Bochar 1997]; 90 °C (half-life at 90°C is 3.2 h) [Bochar 1997]
Cloning in Saccharolobus solfataricus: expression in Escherichia coli [Bochar 1997, Kim 1999, Kim 2000]; coexpression of the Sulfolobus solfataricus hmgA gene in Escherichia coli with the argU gene that encodes tRNAAGA,AGG results in an over 10fold increase in enzyme yield [Kim 1999]
Purification in Saccharolobus solfataricus: recombinant enzyme [Bochar 1997]
Natural substrates and products in Hevea brasiliensis: 3-hydroxy-3-methylglutaryl-CoA + NADPH -> (R)-mevalonate + CoA + NADP+ [Sipat 1982]; (S)-3-hydroxy-3-methylglutaryl-CoA + 2 NADPH + 2 H+ -> (R)-mevalonate + CoA + 2 NADP+ [Holmberg 2003]; enzyme plays a central role in sterol biosynthesis, investigation of the physiological regulation, 3-hydroxy-3-methylglutaryl CoA reductase and C24-sterol methyltransferase type 1 work in concert to control carbon flux into end-product sterols [Holmberg 2003]; (R)-mevalonate + CoA + 2 NADP+ <=> (S)-3-hydroxy-3-methylglutaryl-CoA + 2 NADPH + 2 H+ [Campos 2014]; (S)-3-hydroxy-3-methylglutaryl-CoA + 2 NADPH + 2 H+ <=> (R)-mevalonate + CoA + 2 NADP+ [Campos 2014]; (S)-3-hydroxy-3-methylglutaryl-CoA + 2 NADPH + 2 H+ -> (R)-mevalonate + CoA + 2 NADP+ (the enzyme is implicated in latex metabolism) [Wu 2018]
Substrates and products in Hevea brasiliensis: assay method development: the eukaryotic enzyme HMGR catalyzes the stereospecific NADPH-dependent reductive deacylation of (3S)-HMG-CoA to (3R)-mevalonic acid. The HMGR assay reaction product is subsequently converted to mevalonolactone by heating in acid medium. The heat treatment also hydrolyses (S)-3-hydroxy-3-methylglutaryl-CoA to free hydroxy-3-methylglutaric acid and CoASH, analysis by TLC [Campos 2014]; (S)-3-hydroxy-3-methylglutaryl-CoA + 2 NADPH + 2 H+ -> (R)-mevalonate + CoA + 2 NADP+ [Wu 2018]
Cofactors in Hevea brasiliensis: NADH [Sipat 1982]; NADPH [Sipat 1982, Campos 2014]; NADP+ [Campos 2014]
Metals and ions in Hevea brasiliensis: Ca2+ (activates) [Campos 2014]
Activators (+) in Hevea brasiliensis: dithiothreitol (2 mM) [Sipat 1982]; thiol [Sipat 1982]; DTT [Campos 2014]
Inhibitors (-) in Hevea brasiliensis: Hydroxymethylglutarate (2 mM, slightly inhibitory) [Sipat 1982]; MgATP2- (4 mM) [Sipat 1982]; p-chloromercuribenzoate (1 mM, complete inhibition) [Sipat 1982]; EDTA (inhibits the subsequent reactions of the mevalonate pathway in Hevea latex) [Campos 2014]
KM in Hevea brasiliensis: 0.056 mM for (R,S)-3-hydroxy-3-methylglutaryl-CoA [Sipat 1982]
Function in Hevea brasiliensis: evolution (not only the sequence of the catalytic domain of enzyme HMGR but also its quaternary structure is conserved in high eukaryotes. HMGR is encoded by a multigene family) [Campos 2014]; metabolism (HMG-CoA reductase (HMGR) catalyzes the first committed step of the mevalonate pathway for isoprenoid biosynthesis, consisting in the NADPH-mediated reductive deacylation of HMG-CoA to mevalonic acid. The enzyme exerts a key regulatory role on the flux of the mevalonate pathway in all eukaryotes) [Campos 2014]; physiological function (in plants, the enzyme is critical not only for normal growth and development but also for the adaptation to diverse challenging conditions. Plant HMGR is controlled at transcriptional and posttranslational levels in response to many developmental and environmental signals such as phytohormones, calcium, calmodulin, light, wounding, elicitor treatment, and pathogen attack. Protein degradation, inhibition, or activation by calcium, and phosphorylation at a conserved site of the catalytic domain are mechanisms by which plant HMGR is posttranslationally modulated) [Campos 2014]; metabolism (the enzyme is implicated in latex metabolism) [Wu 2018]; metabolism (the enzyme is involved in mevalonate biosynthesis) [Liu 2018]
Expression in Hevea brasiliensis: up-regulated (rubber yields and/or yield characteristics are significantly positively correlated with enzyme expression levels) [Wu 2018]; down-regulated (expression of 3-hydroxy-3-metylglutaryl coenzyme A reductase is down-regulated by methyl jasmonate treatment) [Liu 2018]
Localisation in Hevea brasiliensis: membrane (lutoid) [Sipat 1982]; endoplasmic reticulum (located on the cytoplasmic site, integrated into the membrane) [Holmberg 2003]; membrane (integral) [Holmberg 2003]; endoplasmic reticulum membrane [Campos 2014]
Source tissue in Hevea brasiliensis: latex [Sipat 1982, Campos 2014]; leaf (strongly expressed in leaves) [Wu 2018]; bark [Liu 2018]
Post-translational modification in Hevea brasiliensis: protein degradation, inhibition, or activation by calcium, and phosphorylation at a conserved site of the catalytic domain are mechanisms by which plant enzyme HMGR is posttranslationally modulated [Campos 2014]; phosphoprotein (phosphorylation at a conserved site of the catalytic domain of enzyme HMGR) [Campos 2014]
Variants in Hevea brasiliensis: coexpression of N-terminal truncated Hevea brasiliensis (S)-3-hydroxy-3-methylglutaryl CoA reductase and tobacco C24-sterol methyltransferase type 1 in transgenic Nicotiana tabacum plants enhances carbon flux towards end-product sterols, expression under control of both seed-specific and constitutive promotors leads to enhancement of sterol accumulation by 2.5 and 2.1fold, respectively, analysis of the sterol spectrum, overview [Holmberg 2003]
Subunits in Hevea brasiliensis: x * 63000-70000 [Campos 2014]
pH optimum in Hevea brasiliensis: 6.6-6.9 [Sipat 1982]; 6.8 [Campos 2014]
Temperature optimum in Hevea brasiliensis: 30 °C (assay at) [Sipat 1982]; 37 °C (assay at) [Campos 2014]
Stability in Hevea brasiliensis: presence of reduced thiol compounds is important for enzyme stability [Sipat 1982]
Oxidation stability in Hevea brasiliensis: the catalytic activity of plant HMGR depends on free thiol groups and a reducing agent is used to protect their reduced state. DTT is better than 2-mercaptoethanol or glutathione for this purpose [Campos 2014]
Cloning in Hevea brasiliensis: construction of a N-terminally truncated enzyme, comprising the catalytic site, and subcloning into Escherichia coli strain DH5alpha [Holmberg 2003]

Enzyme: EC 1.1.1.34: hydroxymethylglutaryl-CoA reductase (NADPH).
Protein in Arabidopsis thaliana: 2 genes hmg1 and hmg2 encode 2 isozymes HMG1 and HMG2 [Suzuki 2004]; ecotype Columbia [Leivar 2005]; gene HMG1 [Munoz-Bertomeu 2007]; studied in [Nieto 2009, Campos 2014]; HMG1 (P14891) [Robertlee 2018]
Names used in Arabidopsis thaliana: 3-hydroxy-3-methylglutaryl Ccoenzyme A reductase 1 [Suzuki 2004]; HMG1 [Suzuki 2004, Nieto 2009]; HMG2 [Suzuki 2004, Nieto 2009]; HMGR [Suzuki 2004, Leivar 2005, Nieto 2009, Campos 2014]; 3-hydroxy-3-methylglutaryl CoA reductase [Munoz-Bertomeu 2007, Campos 2014]; HMGR1S [Munoz-Bertomeu 2007, Robertlee 2018]; 3-hydroxy-3-methylglutaryl-CoA reductase 1 [Robertlee 2018]; HMG-CoA reductase [Robertlee 2018]
Protein in Haloferax volcanii: studied in [Bischoff 1996]; gene hmgR [Bidle 2006]; hmgA (Q59468) [Bischoff 1997]
Names used in Haloferax volcanii: HMG-CoA reductase [Bidle 2006, Bischoff 1997]; HMGR [Bidle 2006]; 3-hydroxy-3-methylglutaryl-coenzyme A reductase [Bischoff 1997]
Protein in Saccharolobus solfataricus: SSO0259 (Q980N1) [Bochar 1997]; studied in [Kim 1999]; enzyme is not regulated by phosphorylation [Kim 2000]
Protein in Hevea brasiliensis: studied in [Sipat 1982, Holmberg 2003, Campos 2014]; Q547W6 [Wu 2018]; clone RY8813 at the Experimental Farm of the Chinese Academy of Tropical Agriculture Science [Liu 2018]
Names used in Hevea brasiliensis: 3-hydroxy-3-methylglutaryl CoA reductase [Holmberg 2003, Campos 2014]; HMGR [Holmberg 2003, Campos 2014]; HMG-CoA reductase [Wu 2018]; HMGR1 [Wu 2018]; 3-hydroxy-3-metylglutaryl coenzyme A reductase [Liu 2018]

References:
[Sipat 1982] Sipat, A.P. Hydroxymethylglutaryl CoA reductase (NADPH) in the latex of Hevea brasiliensis (1982), Phytochemistry, 21, 2613-2618.
[Bischoff 1996] Bischoff, K.M.; Rodwell, V.W. 3-Hydroxy-3-methylglutaryl-coenzyme A reductase from Haloferax volcanii: Purification, characterization and expression in Escherichia coli (1996), J. Bacteriol., 178, 19-23.
[Bochar 1997] Bochar, D.A.; Brown, J.R.; Doolittle, W.F.; Klenk, H.P.; Lam, W.; Schenk, M.E.; Stauffacher, C.V.; Rodwell, V.W. 3-Hydroxy-3-methylglutaryl coenzyme A reductase of Sulfolobus solfataricus: DNA sequence, phylogeny, expression in Escherichia coli of the hmgA gene, and purification and kinetic properties of the gene product (1997), J. Bacteriol., 179, 3632-3638.
[Kim 1999] Kim, D.Y.; Bochar, D.A.; Stauffacher, C.V.; Rodwell, V.W. Expression and characterization of the HMG-CoA reductase of the thermophilic archaeon Sulfolobus solfataricus (1999), Protein Expr. Purif., 17, 435-442.
[Kim 2000] Kim, D.Y.; Bochar, D.A.; Stauffacher, C.V.; Rodwell, V.W. Engineering of Sulfolobus solfataricus HMG-CoA reductase to a form whose activity is regulated by phosphorylation and dephosphorylation (2000), Biochemistry, 39, 2269-2275.
[Holmberg 2003] Holmberg, N.; Harker, M.; Wallace, A.D.; Clayton, J.C.; Gibbard, C.L.; Safford, R. Co-expression of N-terminal truncated 3-hydroxy-3-methylglutaryl CoA reductase and C24-sterol methyltransferase type 1 in transgenic tobacco enhances carbon flux towards end-product sterols (2003), Plant J., 36, 12-20.
[Suzuki 2004] Suzuki, M.; Kamide, Y.; Nagata, N.; Seki, H.; Ohyama, K.; Kato, H.; Masuda, K.; Sato, S.; Kato, T.; Tabata, S.; Yoshida, S.; Muranaka, T. Loss of function of 3-hydroxy-3-methylglutaryl coenzyme A reductase 1 (HMG1) in Arabidopsis leads to dwarfing, early senescence and male sterility, and reduced sterol levels (2004), Plant J., 37, 750-761.
[Bidle 2006] Bidle, K.A.; Hanson, T.E.; Howell, K.; Nannen, J. HMG-CoA reductase is regulated by salinity at the level of transcription in Haloferax volcanii (2006), Extremophiles, 11, 49-55.
[Leivar 2005] Leivar, P.; Gonzalez, V.M.; Castel, S.; Trelease, R.N.; Lopez-Iglesias, C.; Arro, M.; Boronat, A.; Campos, N.; Ferrer, A.; Fernandez-Busquets, X. Subcellular localization of Arabidopsis 3-hydroxy-3-methylglutaryl-coenzyme A reductase (2005), Plant Physiol., 137, 57-69.
[Munoz-Bertomeu 2007] Munoz-Bertomeu, J.; Sales, E.; Ros, R.; Arrillaga, I.; Segura, J. Up-regulation of an N-terminal truncated 3-hydroxy-3-methylglutaryl CoA reductase enhances production of essential oils and sterols in transgenic Lavandula latifolia (2007), Plant Biotechnol. J., 5, 746-758.
[Nieto 2009] Nieto, B.; Fores, O.; Arro, M.; Ferrer, A. Arabidopsis 3-hydroxy-3-methylglutaryl-CoA reductase is regulated at the post-translational level in response to alterations of the sphingolipid and the sterol biosynthetic pathways (2009), Phytochemistry, 70, 53-59.
[Bischoff 1997] Bischoff, K.M.; Rodwell, V.W. 3-Hydroxy-3-methylglutaryl-coenzyme A reductase of Haloferax volcanii: role of histidine 398 and attenuation of activity by introduction of negative charge at position 404 (1997), Protein Sci., 6, 156-161.
[Campos 2014] Campos, N.; Arro, M.; Ferrer, A.; Boronat, A. Determination of 3-hydroxy-3-methylglutaryl CoA reductase activity in plants (2014), Methods Mol. Biol., 1153, 21-40.
[Wu 2018] Wu, C.; Lan, L.; Li, Y.; Nie, Z.; Zeng, R. The relationship between latex metabolism gene expression with rubber yield and related traits in Hevea brasiliensis (2018), BMC Genomics, 19, 897 .
[Liu 2018] Liu, J.P.; Hu, J.; Liu, Y.H.; Yang, C.P.; Zhuang, Y.F.; Guo, X.L.; Li, Y.J.; Zhang, L. Transcriptome analysis of Hevea brasiliensis in response to exogenous methyl jasmonate provides novel insights into regulation of jasmonate-elicited rubber biosynthesis (2018), Physiol. Mol. Biol. Plants, 24, 349-358 .
[Robertlee 2018] Robertlee, J.; Kobayashi, K.; Tang, J.; Suzuki, M.; Muranaka, T. Evidence that the Arabidopsis thaliana 3-hydroxy-3-methylglutaryl-CoA reductase 1 is phosphorylated at Ser577 in planta (2018), Plant Biotechnol., 35, 1-7 .